Pathway figure: Mechanism of BRD7 inhibiting immune escape of NPC
Paper: BRD7 Inhibited Immune Escape in Nasopharyngeal Carcinoma via Inhibiting PD-L1 Expression. Yilin Guo, et al. Int J Biol Sci. 2025;21(5). PMC11900823, F7
Candidate Homo sapiens genes, from OCR of the figure and alias matching: BRD7, STAT3, MTOR

Caption: The mechanism of BRD7 inhibiting immune escape of NPC. In the tumor microenvironment of nasopharyngeal carcinoma, activation of the PD-1/PD-L1 axis can lead to T cell apoptosis and dysfunction. Blocking the interaction between PD-1 and PD-L1 with a PD-L1 antibody can help prevent this. BRD7 can enhance the nuclear translocation of p85α by binding to it, inhibiting the PI3K/AKT/mTOR/STAT3 signaling pathway and reducing PD-L1 expression to prevent immune evasion in nasopharyngeal carcinoma
